chlorophyll a degradation II

Organisms with evidence: Arabidopsis thaliana, Ginkgo biloba
Source: MetaCyc

Identifier: PWY-6927
Pathway class: Chlorophyll a Degradation
Linked pathways: chlorophyll a -> chlorophyll cycle
Expected taxonomic range: Viridiplantae

Reaction steps:
1. chlorophyll a + 3 H+ => pheophytin a + Mg2+ (EC 4.99.1.10; RXN-8378)
   enzyme: magnesium dechelatase [Arabidopsis thaliana], encoded by SGR1 (At4g22920)
2. pheophytin a + H2O => pheophorbide a + phytol + 2 H+ (EC 3.1.1.14; RXN-8357)
   enzyme: pheophytinase a [Arabidopsis thaliana], encoded by PPH (At5g13800); located in chloroplast
   enzyme: chlorophyllase, gene not recorded; inhibited by pheophytin b (competitive)
   enzyme: chlorophyllase, gene not recorded; inhibited by Fe2+, pheophytin b (competitive), Hg2+
   enzyme: chlorophyllase, gene not recorded; inhibited by protochlorophyll a (competitive)
   enzyme: pheophytinase a [Ginkgo biloba], encoded by GbCLH; located in chloroplast
3. pheophorbide a + oxygen + 2 reduced ferredoxin [iron-sulfur] cluster + 2 H+ => epoxypheophorbide a + H2O + 2 oxidized ferredoxin [iron-sulfur] cluster (RXN-17252)
   enzyme: pheophorbide a oxygenase [Arabidopsis thaliana], encoded by PAO (At3g44880); located in chloroplast membrane
4. epoxypheophorbide a + H2O => red chlorophyll catabolite (RXN-17253; spontaneous)
5. red chlorophyll catabolite + 2 reduced ferredoxin [iron-sulfur] cluster + 2 H+ => primary fluorescent chlorophyll catabolite + 2 oxidized ferredoxin [iron-sulfur] cluster (EC 1.3.7.12; RXN-7741)
   enzyme: red chlorophyll catabolite reductase [Arabidopsis thaliana], encoded by RCCR (At4g37000); located in chloroplast

Genes (5): SGR1, PPH, GbCLH, PAO, RCCR
